Reaction: 1,2-Diacyl-sn-glycerol(16:0/16:1(9Z)) + Phosphatidylethanolamine(16:0/18:3(6Z,9Z,12Z)) = Triacylglycerol (16:0/16:1(9Z)/18:3(6Z,9Z,12Z)) + 1-hexadecanoyl-sn-glycero-3-phosphoethanolamine
Not balanced or not checked.
Compounds:
- 1,2-Diacyl-sn-glycerol(16:0/16:1(9Z)) (MNXM1091511; biggM:12dgr1601619Z)
- Phosphatidylethanolamine(16:0/18:3(6Z,9Z,12Z)) (MNXM1093851; biggM:pe160183n6)
- Triacylglycerol (16:0/16:1(9Z)/18:3(6Z,9Z,12Z)) (MNXM1094178; biggM:tag1601619Z183n6)
- 1-hexadecanoyl-sn-glycero-3-phosphoethanolamine (MNXM32511; chebi:73004), C21H44NO7P, charge 0, SMILES CCCCCCCCCCCCCCCC(=O)OC[C@@H](O)COP(=O)([O-])OCC[NH3+]

The same reaction in each source database:
- BiGG: 1-Acyl-sn-glycero-3-phosphoethanolamine (n-C16:0) + Triacylglycerol (16:0/16:1(9Z)/18:3(6Z,9Z,12Z)) = 1,2-Diacyl-sn-glycerol(16:0/16:1(9Z)) + Phosphatidylethanolamine(16:0/18:3(6Z,9Z,12Z))

Names: Phospholipid: diacylglycerol acyltransferase (16:0/16:1(9Z)/18:3(6Z,9Z,12Z))

Source identifiers: BiGG PLDAGAT_PALM_HDE_GLNA_PE_10_c
MetaNetX MNXR161988
